TBC1 domain family member 13
KEGG ortholog K24796
Symbol: TBC1D13

## Functional classification
KEGG Orthology (KO) > Brite Hierarchies > Protein families: genetic information processing > Membrane trafficking
Membrane trafficking > Protein recycling > Rab GTPases and associated proteins > Other Rab GTPase associated proteins

## Genes in model organisms
Homo sapiens (human): TBC1D13
Mus musculus (house mouse): Tbc1d13
Drosophila melanogaster (fruit fly): GAPsec
Caenorhabditis elegans (nematode): tbc-13
Arabidopsis thaliana (thale cress): AT4G13730
Rattus norvegicus (rat): Tbc1d13
Danio rerio (zebrafish): tbc1d13
Oryza sativa japonica (Japanese rice): 4324984, 4335615, 4350509

## Cross-references
GO: 0005096 0017137

## References
Davey JR et al. TBC1D13 is a RAB35 specific GAP that plays an important role in GLUT4 trafficking in adipocytes. Traffic 13:1429-41 (2012) doi:10.1111/j.1600-0854.2012.01397.x
